NADP-retinol dehydrogenase
Rhea reaction RHEA:25033

Enzyme classification: EC 1.1.1.300, NADP-retinol dehydrogenase
Equation: all-trans-retinol + NADP(+) = all-trans-retinal + NADPH + H(+)
Left side:
- all-trans-retinol: CHEBI:17336; formula C20H30O, charge 0; SMILES CC1=C(/C=C/C(C)=C/C=C/C(C)=C/CO)C(C)(C)CCC1
- NADP(+) [NADP(3−)]: CHEBI:58349; formula C21H25N7O17P3, charge -3; SMILES NC(=O)c1ccc[n+]([C@@H]2O[C@H](COP(=O)([O-])OP(=O)([O-])OC[C@H]3O[C@@H](n4cnc5c(N)ncnc54)[C@H](OP(=O)([O-])[O-])[C@@H]3O)[C@@H](O)[C@H]2O)c1
Right side:
- all-trans-retinal: CHEBI:17898; formula C20H28O, charge 0; SMILES CC1=C(/C=C/C(C)=C/C=C/C(C)=C/C=O)C(C)(C)CCC1
- NADPH [NADPH(4−)]: CHEBI:57783; formula C21H26N7O17P3, charge -4; SMILES NC(=O)C1=CN([C@@H]2O[C@H](COP(=O)([O-])OP(=O)([O-])OC[C@H]3O[C@@H](n4cnc5c(N)ncnc54)[C@H](OP(=O)([O-])[O-])[C@@H]3O)[C@@H](O)[C@H]2O)C=CC1
- H(+) [hydron]: CHEBI:15378; formula H, charge 1; SMILES [H+]
Reaction SMILES (left to right): CC1=C(/C=C/C(C)=C/C=C/C(C)=C/CO)C(C)(C)CCC1.NC(=O)C1=CC=C[N+]([C@@H]2O[C@H](COP(=O)([O-])OP(=O)([O-])OC[C@H]3O[C@@H](N4C=NC5=C4N=CN=C5N)[C@H](OP(=O)([O-])[O-])[C@@H]3O)[C@@H](O)[C@H]2O)=C1>>[H]C(=O)/C=C(C)/C=C/C=C(C)/C=C/C1=C(C)CCCC1(C)C.NC(=O)C1=CN([C@@H]2O[C@H](COP(=O)([O-])OP(=O)([O-])OC[C@H]3O[C@@H](N4C=NC5=C4N=CN=C5N)[C@H](OP(=O)([O-])[O-])[C@@H]3O)[C@@H](O)[C@H]2O)C=CC1.[H+]
Status: approved, chemically balanced.
Gene Ontology function: GO:0052650 all-trans-retinol dehydrogenase (NADP+) activity
Cross-references: Reactome R-HSA-2464803.3; Reactome R-HSA-2464822.2; Reactome R-HSA-2465940.2; Reactome R-HSA-5419165.2; Reactome R-HSA-5615668.2; Reactome R-HSA-5623643.2; KEGG R08379; MetaCyc RXN-10841
Specific form of: a primary alcohol + NADP(+) = an aldehyde + NADPH + H(+) (RHEA:15937)

Enzymes curated in Swiss-Prot (40 proteins, 10 organisms):
- Bos taurus (Bovine): DHRS3, Short-chain dehydrogenase/reductase 3 (O77769; by similarity); AKR1B1, Aldo-keto reductase family 1 member B1 (P16116; by similarity); RDH12, Retinol dehydrogenase 12 (P59837; by similarity); RDH14, Retinol dehydrogenase 14 (Q17QW3; by similarity); RDH10, Retinol dehydrogenase 10 (Q8HZT6); DHRS4, Dehydrogenase/reductase SDR family member 4 (Q8SPU8; physiological direction right-to-left; by similarity); RDH8, Retinol dehydrogenase 8 (Q9N126; experimental; PMID:10753906)
- Homo sapiens (Human): AKR1B15, Aldo-keto reductase family 1 member B15 (C9JRZ8; experimental; PMID:26222439); AKR1B10, Aldo-keto reductase family 1 member B10 (O60218; physiological direction right-to-left; experimental; PMID:12732097, PMID:18087047); DHRS3, Short-chain dehydrogenase/reductase 3 (O75911; experimental; PMID:9705317); AKR1B1, Aldo-keto reductase family 1 member B1 (P15121; experimental; PMID:12732097, PMID:21329680); RDH10, Retinol dehydrogenase 10 (Q8IZV5; experimental; PMID:12407145); RDH13, Retinol dehydrogenase 13 (Q8NBN7; experimental; PMID:18039331); RDH11, Retinol dehydrogenase 11 (Q8TC12; experimental; PMID:12036956, PMID:12226107, PMID:29410696); RDH12, Retinol dehydrogenase 12 (Q96NR8; experimental; PMID:12226107, PMID:15865448); RDH14, Retinol dehydrogenase 14 (Q9HBH5; experimental; PMID:12435598); RDH8, Retinol dehydrogenase 8 (Q9NYR8; by similarity); DHRS7, Dehydrogenase/reductase SDR family member 7 (Q9Y394; physiological direction right-to-left; experimental; PMID:26466768)
- Mus musculus (Mouse): Dhrs3, Short-chain dehydrogenase/reductase 3 (O88876; by similarity); Akr1b1, Aldo-keto reductase family 1 member B1 (P45376; by similarity); Rdh12, Retinol dehydrogenase 12 (Q8BYK4; by similarity); Rdh13, Retinol dehydrogenase 13 (Q8CEE7; by similarity); Rdh10, Retinol dehydrogenase 10 (Q8VCH7); Dhrs4, Dehydrogenase/reductase SDR family member 4 (Q99LB2; physiological direction right-to-left; by similarity); Dhrs7, Dehydrogenase/reductase SDR family member 7 (Q9CXR1; physiological direction right-to-left; by similarity); Rdh14, Retinol dehydrogenase 14 (Q9ERI6; experimental; PMID:12226107); Rdh11, Retinol dehydrogenase 11 (Q9QYF1; experimental; PMID:12807874, PMID:29567832)
- Oryctolagus cuniculus (Rabbit): AKR1B1, Aldo-keto reductase family 1 member B1 (P15122; by similarity); DHRS4, Dehydrogenase/reductase SDR family member 4 (Q9GKX2; physiological direction right-to-left; experimental; PMID:12604222)
- Sus scrofa (Pig): AKR1B1, Aldo-keto reductase family 1 member B1 (P80276; by similarity); DHRS4, Dehydrogenase/reductase SDR family member 4 (Q8WNV7; physiological direction right-to-left; experimental; PMID:12604222)
- Danio rerio (Zebrafish) (Brachydanio rerio): rdh10a, Retinol dehydrogenase 10-A (A1L1W4); rdh10b, Retinol dehydrogenase 10-B (Q7T2D1)
- Drosophila melanogaster (Fruit fly): Ar1, Aldo-keto reductase 1B (M9PF61; by similarity)
- Rattus norvegicus (Rat): Akr1b1, Aldo-keto reductase family 1 member B1 (P07943; by similarity); Rdh10, Retinol dehydrogenase 10 (Q80ZF7); Dhrs4, Dehydrogenase/reductase SDR family member 4 (Q8VID1; physiological direction right-to-left; by similarity)
- Xenopus laevis (African clawed frog): rdh10-a, Retinol dehydrogenase 10-A (Q6DCT3); rdh10-b, Retinol dehydrogenase 10-B (Q6NRV4)
- Xenopus tropicalis (Western clawed frog) (Silurana tropicalis): rdh10, Retinol dehydrogenase 10 (Q5XGF7)

Literature: PMID:15865448, PMID:16787387, PMID:12407145, PMID:12732097, PMID:12036956, PMID:26222439, PMID:18039331, PMID:12435598, PMID:9705317, PMID:12226107
